Reaction: Plastoquinone [side 1] = Plastoquinone [side 2]
Mass and charge balanced. Transport between compartments.
Compounds:
- Plastoquinone (MNXM145596; biggM:pq)

The same reaction in each source database:
- BiGG: Plastoquinone [y] = Plastoquinone [cytosol]
- BiGG: Plastoquinone [u] = Plastoquinone [cytosol]

Names: PQ9 transport via diffusion (cytosolic membrane); PQ9 transport via diffusion (thylakoid)

Source identifiers: BiGG PQ9tm, BiGG PQ9tu
MetaNetX MNXR162312
